N(6)-(6-O-phospho-D-fructosyl)-L-lysyl-[protein] (cpd42951) in ModelSEED biochemistry

Formed in:
- Aldohexose 6-phosphate + L-lysyl-[protein] <=> H2O + N(6)-(6-O-phospho-D-fructosyl)-L-lysyl-[protein] (rxn49023)
Consumed in:
- H2O + N(6)-(6-O-phospho-D-fructosyl)-L-lysyl-[protein] <=> Phosphate + N(6)-(D-fructosyl)-L-lysyl-[protein] (rxn49041)